Organism: Arabidopsis thaliana
Source: AraCyc PMN 17

Reactions in order:
1. citrate + coenzyme A + ATP => oxaloacetate + acetyl-CoA + phosphate + ADP (EC 2.3.3.8)
   enzyme: ATP-citrate lyase, encoded by ACLA-1 (AT1G10670.3), ACLA-3 (AT1G09430), ACLB-1 (AT3G06650)
   enzyme: ATP citrate synthase, encoded by AT1G60810
2. coenzyme A + a [pyruvate dehydrogenase E2 protein] N6-S-acetyldihydrolipoyl-L-lysine => acetyl-CoA + a [pyruvate dehydrogenase E2 protein] N6-dihydrolipoyl-L-lysine (EC 2.3.1.12)
   enzyme: dihydrolipoyllysine-residue acetyltransferase, encoded by AT1G54220, AT3G13930, AT1G34430, AT5G17780, AT3G52200
   enzyme: dihydrolipoyllysine-residue acetyltransferase, encoded by AT3G25860; evidence: PMID 10364395
   follows step 4
3. a [pyruvate dehydrogenase E2 protein] N6-dihydrolipoyl-L-lysine + NAD+ => a [pyruvate dehydrogenase E2 protein] N6-lipoyl-L-lysine + NADH + H+ (EC 1.8.1.4)
   no enzyme is linked to this step in the database
4. pyruvate + a [pyruvate dehydrogenase E2 protein] N6-lipoyl-L-lysine + H+ => a [pyruvate dehydrogenase E2 protein] N6-S-acetyldihydrolipoyl-L-lysine + CO2 (EC 1.2.4.1)
   enzyme: pyruvate dehydrogenase (acetyl-transferring), encoded by AT5G50850, AT1G24180, AT1G01090, AT1G30120, AT1G59900
   enzyme: Pyruvate dehydrogenase E1 component subunit beta-3, chloroplastic, encoded by AT2G34590

Genes (16): ACLA-1, ACLA-3, ACLB-1, ACLA-2, AT1G54220, AT3G13930, EMB3003, AT5G17780, LTA3, LTA2, MAB1, AT2G34590, IAR4, PDH-E1 ALPHA, PDH-E1 BETA, E1 ALPHA

The pathway described above is: superpathway of acetyl-CoA biosynthesis

Identifier: PWY-5173
Pathway class: Acetyl-CoA Biosynthesis
Sub-pathways: acetyl-CoA biosynthesis from citrate; pyruvate decarboxylation to acetyl CoA I
Linked pathways: pyruvate -> Calvin-Benson-Bassham cycle -> glycolysis IV
